Matrix metalloproteinase-28 (gene MMP28, UniProt Q9H239, HMDBP07813, locus 17q21.1); also called Epilysin, MMP-28

Organism: Homo sapiens
EC: 3.4.24.-
Location: Secreted; extracellular space; extracellular matrix
General function: Involved in metalloendopeptidase activity
Specific function: Can degrade casein. Could play a role in tissues homeostasis and repair
Domains: Hemopexin (PF00045), Peptidase_M10 (PF00413), PG_binding_1 (PF01471)

Associated metabolites
Calcium; Marimastat (PMID 10852638, 10669951)

Gene Ontology
Component: extracellular matrix; extracellular region part
Function: metalloendopeptidase activity; endopeptidase activity; metallopeptidase activity; peptidase activity, acting on l-amino acid peptides; peptidase activity; ion binding; calcium ion binding; zinc ion binding; transition metal ion binding; hydrolase activity; catalytic activity; binding; metal ion binding; cation binding
Process: macromolecule metabolic process; metabolic process; protein metabolic process; proteolysis

References
PMID 12975309, PMID 11255011, PMID 11121398